Ligand: zavondemstat
Type: synthetic organic

Targets:
- lysine demethylase 4C [KDM4C] (inhibitor, inhibition; pIC50 6.0-7.0; human)
- lysine demethylase 6B [KDM6B] (inhibitor, inhibition; pIC50 5.0-6.0; human)